# TGF-beta receptor II-TGF-beta receptor I-TGF-beta3 complex

Organism: Homo sapiens

## Subunits
Transforming growth factor beta-3 (TGFB3, UniProt P10600). Involved in embryogenesis and cell differentiation.
TGF-beta receptor type-1 (TGFBR1, UniProt P36897), EC 2.7.11.30. On ligand binding, forms a receptor complex consisting of two type II and two type I transmembrane serine/threonine kinases. Type II receptors phosphorylate and activate type I receptors which autophosphorylate, then bind and activate SMAD transcriptional regulators. Receptor for TGF-beta
TGF-beta receptor type-2 (TGFBR2, UniProt P37173), EC 2.7.11.30. On ligand binding, forms a receptor complex consisting of two type II and two type I transmembrane serine/threonine kinases. Type II receptors phosphorylate and activate type I receptors which autophosphorylate, then bind and activate SMAD transcriptional regulators. Receptor for TGF-beta